Regulon: UPC2 regulon
Organism: Candida albicans SC5314
Source: YEASTRACT+ (part 2 of 2)
Targets: 4380 genes: 196 with DNA binding evidence, 4346 with expression evidence, 162 with both
Sign: positive means that the factor raises the gene's expression
Systematic name: C1_08460C_A
Product: Upc2p

SFU1, SGA1, SGE1, SGS1, SHA3, SHE3, SHE9, SHY1, SIP5, SIT4, SKN1, SKN2, SKN7, SLA1, SLA2, KER1, SMF12, SMI1, SMP2, SNZ1, SOD1, SOD2, SOD3, SOD4, SOD5,
SOG2, SOH1, SOK1, SOU2, SPC2, SPC34, SPO11, SPO72, SPS20, SPT14, SPT23, SPT7, SRB8, SRB9, SRD1, SRO77, SRR1, SRT1, SRV2, SSN3, SSN6, SSO2, SSR1, SSU1, SSU81,
SSY1, STB3, STB5, STE13, STE23, STE24, STF2, STP1, STP2, STP4, STT3, STT4, STV1, SUB2, SUC1, SUL2, SWE1, SWI1, SYN8, SYS3, TAC1, TCO89, TEA1, TEC1, TES15,
TFG1, TFS1, THI6, TIM13, TIM23, TIP120, TIP20, TLO34, TNA1, TOA2, TOK1, TOP2, TOS4, TPK1, TPK2, TPM2, TPO2, TPS1, TRS20, TRS33, TRX1, TRY5, TSC11, TSC2, TTR1,
TUB1, TUB2, TUB4, TUS1, TVP18, TYE7, TYR1, UAP1, UBC15, UBC8, UBP13, UBR1, UCF1, UEC1, UGA1, UGA11, UGA2, UGA3, UGA32, UGA33, UGP1, UGT51C1, ULP3, USO1, USO5,
UTR2, VAC7, VAC8, VAM3, VID21, VMA10, VMA13, VMA2, VMA4, VMA5, VMA7, VMA8, VPH1, VPH2, VPS1, VPS11, VPS13, VPS16, VPS17, VPS2, VPS20, VPS24, VPS27, VPS28, VPS33,
VPS36, VPS51, VPS70, VPS8, VRP1, VTC4, VTI1, WAL1, WH11, WOR3, WOR4, WSC1, WSC2, XKS1, XUT1, YCK2, YCP4, YFH1, YHB1, YHB5, YIM1, YKE2, YKT6, YKU80, YMC2,
YME1, YOR1, YOX1, YPD1, YPT1, YPT31, YPT53, YPT72, YSA1, YTH1, YUH2, YVC1, ZCF10, ZCF13, ZCF14, ZCF15, ZCF16, ZCF18, ZCF21, ZCF23, ZCF25, ZCF26, ZCF27, ZCF30, ZCF31,
ZCF32, ZCF38, ZCF39, ZCF4, ZCF5, ZCF6, ZCF9, ZDS1, ZFU2, ZNC1, ZRT101, ZSF1, ZWF1, CR_01860W_A, C4_06320C_A

Microarray analysis - WT vs TF Deletion (indirect evidence; PMID 20870877). Strain DAY286. Condition: Cells were grown overnight in 5 ml YPD at 30°C, 200 rpm, and 21% O2. Subcultured to an A600 of 0.2 in 50 ml YPD medium, and grown for 3.5 h at 30°C under 1% O2 for 3.5 h. Transcription factor gene deletion. Genes positively regulated (2049):
AAH1, AAT22, ABD1, ABG1, ABP140, ABP2, ACE2, ADA2, ADE12, ADE2, ADE4, ADE5,7, ADE6, ADE8, ADK1, ADO1, AGE2, AHA1, ALA1, ALG11, ALG7, ALO1, ALP1, ALS2, ALS4,
ALS5, ALS6, ALS7, ALS9, AMN1, ANB1, ANP1, APA2, APE2, APM1, APN1, APN2, APT1, AQY1, ARC1, ARF3, ARG81, ARO10, ARO2, ARO3, ARO4, ARO7, ARP4, ARP9, ARX1,
ASC1, ASE1, ASF1, ASH1, ASH2, ASN1, ASR2, ATO2, ATO6, ATO9, ATX1, AYR1, BET2, BMS1, BMT1, BNA4, BOI2, BRE1, BRF1, BUD16, BUD20, BUD21, BUD22, BUD23, BUD31,
C1_00090W_A, C1_00100C_A, C1_00160C_A, C1_00330C_A, C1_00460W_A, C1_00510W_A, C1_00790W_A, TRI1, C1_00970W_A, C1_00980W_A, TSC13, KRP1, C1_01090C_A, C1_01150C_A, C1_01160C_A, C1_01250W_A, C1_01470W_A, C1_01530C_A, C1_01580W_A, C1_01590C_A, C1_01630W_A, C1_01680C_A, C1_01850C_A, C1_01860W_A, C1_01890C_A,
C1_01910W_A, C1_01940C_A, C1_01950C_A, C1_02090C_A, C1_02290C_A, C1_02310C_A, C1_02330C_A, C1_02430C_A, C1_02450C_A, C1_02740C_A, RSC2, C1_02770W_A, C1_02800W_A, C1_02850W_A, C1_02900C_A, C1_02960C_A, C1_03040W_A, C1_03180W_A, C1_03240W_A, C1_03280W_A, C1_03360W_A, C1_03370W_A, C1_03430W_A, C1_03440C_A, C1_03540C_A,
C1_03620C_A, C1_03750W_A, C1_03790C_A, C1_03830C_A, C1_03870C_A, C1_04040C_A, C1_04120C_A, C1_04200C_A, C1_04270C_A, C1_04280C_A, C1_04350C_A, C1_04370C_A, C1_04440W_A, C1_04530C_A, C1_04600C_A, C1_04790W_A, C1_04820C_A, C1_04970W_A, C1_04980C_A, C1_04990C_A, C1_05210C_A, C1_05220C_A, C1_05230W_A, C1_05270C_A, C1_05360C_A,
C1_05380C_A, C1_05390C_A, C1_05400C_A, C1_05420W_A, C1_05520W_A, C1_05630C_A, C1_05650W_A, C1_05660C_A, C1_05720W_A, C1_05740C_A, RSC9, C1_05800C_A, C1_05950C_A, C1_06070W_A, SKY1, C1_06150W_A, C1_06340W_A, C1_06380C_A, C1_06400C_A, C1_06440C_A, C1_06470W_A, C1_06510C_A, C1_06540C_A, C1_06590C_A, C1_06600W_A,
C1_06630W_A, C1_06660W_A, C1_06700W_A, C1_06750W_A, C1_06760C_A, C1_06770W_A, C1_06800W_A, C1_06820W_A, C1_06860W_A, C1_06890C_A, C1_06920C_A, C1_06980C_A, C1_07040C_A, C1_07050C_A, C1_07090C_A, C1_07130C_A, C1_07280C_A, C1_07340W_A, C1_07360W_A, C1_07440W_A, C1_07470C_A, C1_07490C_A, C1_07510W_A, C1_07530W_A, C1_07630W_A,
C1_07660W_A, C1_07790C_A, C1_07810C_A, C1_07820W_A, C1_07950C_A, C1_07960W_A, C1_08110W_A, C1_08140W_A, SFH1, C1_08240C_A, C1_08390C_A, C1_08440C_A, C1_08470W_A, C1_08520C_A, C1_08630W_A, PRP11, C1_08690W_A, C1_08700W_A, C1_08710W_A, C1_08760W_A, C1_08800W_A, C1_08820C_A, C1_08830C_A, C1_08840W_A, C1_08860C_A,
C1_08890C_A, C1_08900W_A, PPR13, C1_08920W_A, C1_09040C_A, C1_09240C_A, C1_09330W_A, C1_09350W_A, C1_09390W_A, C1_09430W_A, C1_09520C_A, C1_09550W_A, C1_09570W_A, C1_09610W_A, C1_09700W_A, C1_09710C_A, C1_09750W_A, C1_09790C_A, C1_09810W_A, C1_09820C_A, C1_09910C_A, C1_10110W_A, C1_10120C_A, C1_10200C_A, C1_10250C_A,
C1_10360C_A, C1_10410W_A, C1_10440W_A, C1_10470W_A, C1_10570C_A, C1_10620W_A, C1_10690W_A, C1_10710C_A, C1_10810W_A, C1_10840C_A, C1_10880W_A, C1_10920W_A, C1_10950C_A, C1_10960W_A, C1_10970W_A, C1_10980W_A, C1_11000C_A, C1_11050W_A, C1_11090C_A, C1_11160C_A, C1_11430W_A, C1_11530C_A, C1_11560C_A, C1_11790W_A, C1_11860W_A,
C1_11880W_A, C1_11910W_A, CWP419, C1_12000C_A, C1_12090C_A, C1_12280C_A, C1_12350W_A, C1_12440W_A, C1_12570C_A, C1_12610W_A, C1_12670C_A, C1_12680W_A, C1_12750C_A, C1_12760W_A, C1_12800W_A, C1_12820C_A, C1_12860C_A, C1_13030C_A, C1_13060C_A, C1_13130C_A, C1_13260W_A, C1_13280C_A, C1_13370W_A, C1_13380W_A, C1_13720W_A,
C1_13750C_A, C1_13810W_A, C1_13820C_A, C1_14080W_A, C1_14090W_A, C1_14160W_A, C1_14270W_A, C1_14310W_A, C1_14330W_A, AEP3, C1_14450C_A, RPN11, C1_14470W_A, C1_14480W_A, C1_14520W_A, C1_14630C_A, C2_00060C_A, C2_00090W_A, HMA1, C2_00220C_A, C2_00270C_A, C2_00310W_A, C2_00320W_A, C2_00410C_A, C2_00540W_A,
RSC58, C2_00620C_A, C2_00690W_A, C2_00810C_A, C2_00820W_A, RSC4, C2_00840W_A, C2_00860C_A, C2_00870W_A, C2_00880W_A, C2_00890W_A, C2_01030W_A, C2_01060C_A, C2_01070W_A, C2_01160W_A, C2_01230W_A, C2_01240C_A, C2_01260W_A, NRI1, C2_01420C_A, C2_01490C_A, C2_01500W_A, C2_01510C_A, C2_01720C_A, C2_01730W_A,
C2_01740C_A, C2_01860C_A, C2_02050C_A, C2_02120W_A, C2_02170W_A, ZRC1, C2_02270C_A, C2_02280W_A, C2_02360C_A, VAM6, C2_02490C_A, C2_02540W_A, C2_02580W_A, C2_02700C_A, C2_02710C_A, C2_02720W_A, ECS3, C2_02820C_A, C2_02930C_A, C2_02960C_A, C2_03000C_A, C2_03110W_A, C2_03130W_A, C2_03260W_A, C2_03410W_A,
C2_03450W_A, C2_03560C_A, C2_03830W_A, SMX2, C2_03950W_A, C2_04000C_A, C2_04080W_A, C2_04110W_A, C2_04120C_A, C2_04160W_A, C2_04180C_A, C2_04300C_A, TIF33, C2_04380C_A, CIS303, C2_04570W_A, C2_04670W_A, C2_04700C_A, C2_04790C_A, C2_04820W_A, C2_04960C_A, C2_04990W_A, C2_05050C_A, C2_05080C_A, C2_05160C_A,
C2_05220C_A, C2_05270W_A, C2_05300C_A, C2_05380W_A, C2_05410W_A, C2_05480C_A, C2_05520W_A, SNP1, C2_05710C_A, OSH4, C2_05750W_A, C2_05830C_A, C2_05840W_A, C2_05960C_A, C2_05980C_A, C2_06080C_A, C2_06120C_A, C2_06140C_A, C2_06200C_A, C2_06230W_A, C2_06260W_A, C2_06270W_A, YHC1, C2_06350C_A, C2_06430C_A,
C2_06440C_A, C2_06480W_A, C2_06650C_A, C2_06750C_A, C2_06760C_A, C2_06790W_A, C2_06850W_A, C2_06950C_A, C2_06980W_A, C2_07000W_A, C2_07010W_A, C2_07020C_A, C2_07030C_A, C2_07040W_A, HSH49, SNF12, C2_07110C_A, C2_07190C_A, C2_07200W_A, C2_07220W_A, C2_07290W_A, C2_07360W_A, C2_07370W_A, C2_07390C_A, C2_07410W_A,
C2_07420W_A, C2_07440C_A, NAM8, C2_07680W_A, C2_07690W_A, C2_07740W_A, C2_07800W_A, C2_07810W_A, C2_07840W_A, C2_07920W_A, C2_08030W_A, C2_08090W_A, C2_08100W_A, C2_08150W_A, C2_08160C_A, C2_08180C_A, C2_08200W_A, C2_08320C_A, C2_08380C_A, C2_08530C_A, C2_08540C_A, C2_08840W_A, C2_09100C_A, C2_09160W_A, C2_09180W_A,
C2_09310C_A, C2_09330C_A, C2_09340W_A, PPR11, C2_09420W_A, RHA1, C2_09500W_A, C2_09510C_A, C2_09590C_A, C2_09660W_A, C2_09820W_A, C2_09920W_A, PPR7, MET32, C2_10460C_A, MIG2, C2_10700C_A, C2_10740C_A, ORC2, C2_10790C_A, C2_10810W_A, C2_10820C_A, C2_10860C_A, C3_00100W_A, C3_00120W_A,
C3_00140W_A, C3_00150W_A, C3_00160C_A, C3_00300W_A, C3_00310C_A, C3_00340W_A, C3_00410C_A, C3_00420W_A, C3_00440W_A, C3_00450C_A, C3_00530C_A, C3_00620C_A, C3_00660W_A, C3_00730W_A, C3_00830C_A, C3_00840C_A, NDU1, C3_01050C_A, C3_01100W_A, MNE1, C3_01210C_A, C3_01430W_A, C3_01440C_A, C3_01520C_A, C3_01540W_A,
C3_01560W_A, C3_01660W_A, C3_01670W_A, C3_01680C_A, C3_01780C_A, C3_01850W_A, C3_01940C_A, C3_01950C_A, C3_02020W_A, C3_02030W_A, C3_02040C_A, PSP2, C3_02180C_A, C3_02210C_A, C3_02250C_A, C3_02260C_A, C3_02330C_A, C3_02350W_A, C3_02360C_A, PET111, STH1, C3_02620C_A, C3_02670W_A, C3_02690C_A, NSG2,
C3_02850C_A, C3_02880W_A, C3_02890C_A, C3_02910W_A, C3_02930W_A, C3_02980C_A, C3_02990C_A, C3_03000W_A, C3_03020W_A, C3_03070W_A, C3_03110W_A, C3_03200C_A, C3_03210W_A, C3_03260W_A, C3_03310C_A, C3_03330C_A, C3_03380W_A, C3_03440C_A, C3_03460C_A, C3_03560W_A, C3_03570C_A, PHB12, C3_03680W_A, C3_03820C_A, C3_03840C_A,
C3_03930W_A, C3_04120C_A, C3_04230W_A, C3_04370C_A, SNU13, C3_04510W_A, C3_04590W_A, C3_04620C_A, C3_04690C_A, C3_04810C_A, C3_05020W_A, C3_05120C_A, C3_05140C_A, C3_05150W_A, C3_05160C_A, C3_05250C_A, C3_05320W_A, C3_05380W_A, C3_05440C_A, C3_05460W_A, C3_05540C_A, C3_05640W_A, C3_05680W_A, C3_05760W_A, C3_05800W_A,
C3_05860C_A, C3_05880C_A, C3_05940C_A, C3_05950W_A, C3_06050C_A, C3_06150W_A, C3_06240C_A, C3_06270C_A, C3_06280W_A, C3_06370C_A, C3_06390W_A, C3_06420C_A, C3_06740W_A, C3_06760W_A, C3_06800C_A, C3_06830C_A, C3_07130W_A, C3_07140C_A, C3_07170C_A, C3_07240W_A, C3_07280C_A, C3_07380W_A, C3_07390C_A, C3_07400W_A, C3_07420W_A,
C3_07460W_A, EVP1, PRP19, C3_07550C_A, C3_07570C_A, C3_07600W_A, C3_07650C_A, RAD4, C3_07690C_A, C3_07700W_A, C3_07800C_A, C3_07820W_A, C3_07900C_A, C3_07910W_A, C3_07920W_A, C3_07940W_A, C4_00660W_A, C4_00750C_A, C4_00810C_A, C4_01500W_A, C4_01720C_A, C4_02260C_A, C4_02820W_A, C4_02850W_A, C4_03040W_A,
C4_03230C_A, C4_03410W_A, C4_03730C_A, C4_03740W_A, C4_03830W_A, C4_04390W_A, C4_04810C_A, C4_04820C_A, C4_05010W_A, C4_05230C_A, C4_05260W_A, C4_05310W_A, C4_05330C_A, C4_05650W_A, C4_06210C_A, CCJ1, C4_06710W_A, C4_06840W_A, C4_06850C_A, C4_06910W_A, C4_07060W_A, C4_07140W_A, C4_07150W_A, C5_00030W_A, C5_00040C_A,
C5_00060C_A, C5_00130C_A, C5_00150C_A, C5_00160W_A, C5_00250C_A, C5_00260W_A, C5_00280C_A, C5_00310C_A, C5_00320W_A, C5_00350C_A, C5_00760W_A, C5_00800C_A, C5_00820W_A, C5_00920W_A, SET5, C5_01020C_A, C5_01040W_A, C5_01050C_A, C5_01070C_A, C5_01090C_A, C5_01110W_A, PPR4, C5_01190W_A, C5_01220W_A, C5_01290C_A,
C5_01430C_A, C5_01470C_A, C5_01540W_A, C5_01550C_A, C5_01610W_A, C5_01710C_A, C5_01730W_A, C5_01870W_A, RIB2, C5_02010C_A, C5_02020C_A, C5_02040W_A, C5_02060W_A, C5_02070C_A, C5_02130W_A, C5_02280C_A, C5_02320C_A, C5_02330W_A, BUD32, C5_02480W_A, C5_02590C_A, C5_02640W_A, C5_02660C_A, C5_02730C_A, C5_02740W_A,
C5_02820C_A, SPT8, SNU66, C5_03030W_A, C5_03100C_A, C5_03110C_A, C5_03290C_A, LSM7, C5_03410C_A, C5_03460C_A, C5_03480C_A, C5_03530C_A, C5_03550W_A, C5_03640W_A, C5_03670C_A, C5_03690W_A, C5_03700C_A, C5_03740W_A, C5_03800W_A, C5_03850W_A, C5_03920C_A, C5_03970W_A, C5_04030W_A, C5_04120C_A, C5_04140W_A,
C5_04290C_A, C5_04300C_A, C5_04310W_A, C5_04340W_A, C5_04350C_A, C5_04530W_A, CSU57, SPT4, C5_04640C_A, C5_04720C_A, C5_04790C_A, C5_04840C_A, C5_04860C_A, C5_04890C_A, C5_04900C_A, C5_04910W_A, C5_04990W_A, C5_05000C_A, C5_05140W_A, C5_05200C_A, C5_05250C_A, C5_05270C_A, C5_05340W_A, C5_05350W_A, C5_05460C_A,
C6_00090W_A, RHT1, C6_00120W_A, C6_00170C_A, C6_00190W_A, C6_00230W_A, C6_00240C_A, C6_00250W_A, OCT1, C6_00360C_A, C6_00380C_A, C6_00390W_A, C6_00490W_A, C6_00500C_A, SME1, C6_00550W_A, C6_00560W_A, C6_00640C_A, C6_00660C_A, C6_00680C_A, C6_00690W_A, C6_00760W_A, C6_00920W_A, AEP1, C6_01040C_A,
C6_01050W_A, C6_01210W_A, C6_01330C_A, C6_01340C_A, C6_01350W_A, C6_01870C_A, C6_01890C_A, C6_01980C_A, C6_02110W_A, C6_02230W_A, C6_02250W_A, C6_02290C_A, C6_02350C_A, C6_02370C_A, C6_02380W_A, C6_02430W_A, C6_02450W_A, C6_02460C_A, C6_02470W_A, VPS9, C6_02650C_A, C6_02690C_A, C6_02880W_A, C6_02900C_A, C6_02940C_A,
C6_02960W_A, C6_02980C_A, C6_03070C_A, C6_03110C_A, C6_03150C_A, EMF1, C6_03210C_A, C6_03220W_A, C6_03380W_A, C6_03390W_A, C6_03440W_A, C6_03460W_A, C6_03550C_A, C6_03570W_A, C6_03590C_A, C6_03730C_A, C6_03740W_A, C6_04070C_A, C6_04080W_A, C6_04100W_A, C6_04140C_A, C6_04150W_A, C6_04240W_A, C6_04260C_A, C6_04280W_A,
C6_04290W_A, C6_04300W_A, C6_04320C_A, C6_04450W_A, C6_04510C_A, C6_04530C_A, C6_04560W_A, C6_04650W_A, C7_00040C_A, C7_00070C_A, C7_00160C_A, C7_00190W_A, C7_00220W_A, C7_00230W_A, C7_00250C_A, C7_00270W_A, C7_00330C_A, C7_00340C_A, C7_00380W_A, C7_00490C_A, C7_00500W_A, CTR9, C7_00580C_A, C7_00590W_A, C7_00780W_A,
C7_00810W_A, C7_00910C_A, C7_01000C_A, C7_01010W_A, C7_01020C_A, C7_01030C_A, C7_01150W_A, C7_01160C_A, C7_01190W_A, C7_01210C_A, C7_01270C_A, C7_01280C_A, C7_01350C_A, FMP28, QCE1, C7_01440W_A, C7_01480W_A, C7_01490W_A, C7_01510W_A, COE2, C7_01600W_A, C7_01610W_A, C7_01660C_A, C7_01950W_A, C7_02100W_A,
C7_02120C_A, C7_02250W_A, C7_02340C_A, C7_02460C_A, C7_02480W_A, C7_02550C_A, C7_02560W_A, EPT1, C7_02930C_A, C7_02960C_A, C7_03000C_A, SAP190, C7_03040W_A, C7_03050W_A, C7_03200C_A, C7_03210W_A, C7_03270W_A, C7_03380W_A, C7_03400C_A, C7_03410C_A, C7_03500W_A, C7_03590C_A, SDD3, C7_03660C_A, C7_03760W_A,
C7_03830C_A, C7_03850W_A, C7_03880C_A, C7_03890C_A, C7_03970C_A, C7_03990C_A, SSQ1, C7_04070C_A, C7_04090C_A, C7_04140C_A, C7_04150W_A, C7_04200C_A, C7_04260W_A, CAM1, CAM1-1, CAN3, CAR1, CAR2, CAT1, CBP1, CCC1, CCC2, CCE1, CCT2, CCT3,
CCT5, CCT7, CCT8, CDC14, CDC19, CDC20, CDC21, CDC24, CDC37, CDC42, CDC43, CDC45, CDC46, CDC48, CDC5, CDC54, CDC60, CDC73, CDR4, CEF3, CEM1, CET1, CFL11, CFL4, CHA1,
CHL4, CHR1, CHS1, CHT2, CHT3, CIC1, CKA1, CKA2, CKB1, CKB2, CKS1, CLB2, CLG1, CNS1, CNT, COI1, COQ3, COQ4, COQ5, COQ6, COX15, COX19, CPR3, CPR6, CRH12,
CRK1, CR_00010C_A, CR_00060C_A, CR_00230W_A, CR_00350W_A, CR_00430C_A, CR_00460C_A, CR_00490W_A, CR_00570W_A, VHR1, CR_00690C_A, CR_00810W_A, CR_00830W_A, CR_01100C_A, CR_01260W_A, CR_01370C_A, CR_01380W_A, CR_01410C_A, CR_01490C_A, CR_01560W_A, CR_01570W_A, CR_01600C_A, PRP24, CR_01710W_A, CR_01780W_A,
CR_01810C_A, CR_01820W_A, CR_01950W_A, CR_02030C_A, CR_02100C_A, CR_02120C_A, CR_02420W_A, CR_02430C_A, CR_02440W_A, CR_02550C_A, CR_02700W_A, CR_02770C_A, CR_02890C_A, MRP21, CR_02970C_A, CR_03020C_A, DOM34, CR_03080C_A, CR_03110W_A, CR_03160W_A, CR_03180W_A, CR_03200C_A, CR_03240C_A, CR_03260W_A, VHT1,
CR_03300C_A, CR_03310C_A, CR_03320C_A, CR_03340C_A, CR_03350C_A, CR_03360W_A, CR_03400W_A, CR_03470W_A, CR_03540W_A, CR_03560W_A, CR_03640C_A, CR_03660C_A, CR_03760W_A, CR_03870W_A, CR_03940W_A, CR_03950W_A, CR_04110W_A, CR_04120C_A, CR_04140W_A, CR_04160C_A, CR_04170W_A, CR_04220C_A, CR_04240C_A, CR_04270C_A, CR_04300W_A,
CR_04370W_A, CR_04450C_A, CR_04560C_A, CR_04580W_A, CR_04600W_A, CR_04610C_A, CR_04730W_A, CR_04750W_A, CR_04760C_A, CR_04920W_A, CR_05130C_A, CR_05150W_A, CR_05160C_A, CR_05210W_A, CR_05550C_A, CR_05560W_A, CR_05840W_A, VPS75, CR_05910W_A, CR_05970C_A, CR_06010W_A, CR_06060W_A, CR_06140W_A, CR_06230W_A, CR_06290C_A,
CR_06330C_A, CR_06450W_A, CR_06530W_A, CR_06570C_A, ICE2, CR_06650C_A, CR_06680C_A, SPC97, CR_06770C_A, CR_06780W_A, CR_06790C_A, CR_06820W_A, CR_06840W_A, ORC5, CR_06970C_A, CR_06990W_A, CR_07020W_A, CR_07030C_A, CR_07080W_A, CR_07200W_A, CR_07230W_A, CR_07310W_A, CR_07320C_A, CR_07460C_A, CR_07470W_A,
FUN30, CR_07660C_A, CR_07670W_A, CR_07690W_A, DBP6, CR_07760W_A, CR_08040W_A, CR_08130W_A, CR_08170C_A, CR_08280W_A, CR_08300C_A, CR_08330W_A, CR_08350W_A, CR_08400C_A, CR_08410W_A, CR_08450C_A, CR_08480C_A, CR_08500W_A, CR_08520C_A, UBC9, CR_08580C_A, CR_08590W_A, CR_08610W_A, CR_08620C_A, CR_08640C_A,
CR_08680C_A, CR_08740W_A, CR_08880C_A, CR_08930C_A, CR_08940W_A, CR_09050C_A, CR_09110C_A, CR_09240C_A, CR_09310W_A, UBC7, CR_09350C_A, PRP4, CR_09510C_A, STU2, CR_09660W_A, CR_09740W_A, CR_09800C_A, CR_09830W_A, CR_10040W_A, CR_10060W_A, CR_10120C_A, CR_10170C_A, CR_10260W_A, CR_10280W_A, CR_10380C_A,
CR_10390W_A, CR_10400W_A, CR_10410C_A, CR_10470C_A, CR_10730C_A, CSM1, CR_10750C_A, CR_10760C_A, CR_10800C_A, CR_10810C_A, SMD1, CR_10830C_A, CSE4, CSI2, CSM3, CSP1, CTA3, CTA8, CTF8, CUP5, CWC22, CYB5, CYC1, CYC3, CYK3,
CYP5, CYS3, CYS4, CYT1, DAD1, DAD3, DAD4, DAK2, DAL1, DAP1, DBF2, DBF4, DBP2, DBP3, DBP5, DBP7, DBP8, DBR1, DCP2, DDI1, DED1, DED81, DES1, DIM1, DIP2,
DIP5, DOG1, DOT6, DPB2, DPS1-1, DRE2, DRG1, DRS1, DSE1, DTD2, DUR32, DUR35, DUR7, DUS4, DUT1, EAF6, EAF7, EBP1, ECM1, ECM3, ECM39, EFT2, EGD1, EGD2, EHT1,
EIF4E, ELA1, ELF1, ELP3, EMP46, ENG1, ENP1, ENP2, EPL1, ERB1, ERF1, ERG1, ERG10, ERG11, ERG12, ERG13, ERG2, ERG24, ERG25, ERG251, ERG27, ERG28, ERG3, ERG4, ERG5,
ERG6, ERG9, ESP1, ESS1, EST1, FAD3, FAL1, FAT1, FCA1, FCR1, FCY2, FCY21, FCY24, FDH3, FEN1, FEN12, FET33, FET34, FGR15, FGR16, FGR2, FGR23, FGR24, FGR39, FGR41,
FGR50, FHL1, FLC3, FLU1, FMA1, FRE7, FRE9, FRP1, FRS1, FRS2, FTH2, FTR1, FTR2, FUN12, FUR1, FYV5, GAP4, GAR1, GBP2, GCD1, GCD11, GCD2, GCD6, GCD7, GCF1,
GCN1, GCN20, GCN3, GCS1, GCV2, GDA1, GIG1, GIM5, GIR2, GIS2, GIT2, GLC7, GLE1, GLE2, GLK1, GLK4, GLN1, GLN4, GLO1, GLO3, GLR1, GNA1, GNP3, GPD2, GPI1,
GPI19, GPM1, GPX3, GRS1, GSH2, GSP1, GTR1, GTT12, GUA1, GUK1, GUP1, GUS1, GWT1, HAL22, HAM1, HAP5, HAS1, HAT2, HBR1, HBR3, HCA4, HCH1, HCR1, HEM1, HEM13,
HEM14, HEM15, HEM2, HGH1, HGT10, HHF1, HHF22, HHT2, HHT21, HIR1, HIS1, HMT1, BIO5, HOL4, HOS2, HPT1, HSK3, HSP104, HSP21, HSP30, HSP60, HSP90, HST1, HST2, HST3,
HTA1, HTA2, HTA3, HTS1, HYR4, HYS2, IDH2, IFE1, IFH1, IFM1, IHD1, ILS1, ILV1, ILV3, IMH3, IML1, IMP2, IMP4, IQG1, IRR1, ISC1, ISW2, JIP5, KAP120, KAR3,
KAR4, KCS1, KEM1, KIN3, KIP1, KIP2, KIP4, KRE30, KRR1, KRS1, KTI11, KTI12, LAC1, LAS1, LEU5, LHP1, LMO1, LSM6, LTP1, LTV1, LYS5, MAD2, MAK16, MAK21, MAK5,
MAM33, MAS1, MAS2, MCI4, MCM2, MCM3, MCM6, MSC7, MDG1, MDJ1, MDL2, MDN1, MDR1, MEA1, MEC3, MED1, MED10, MED15, MED4, MED8, MEF2, MES1, MET18, MEX67, MFA1,
MFG1, MGE1, MGM101, MIA40, MIM1, MIS12, MLH3, MMS21, MNN11, MNN14, MNN2, MNN22, MNN26, MNN9, MOB1, MP65, MPP10, C5_01700W_A, MPS1, MRP17, MRP2, MRP20, MRP7, MRPL10, MRPL19,
MRPL27, MRPL3, MRPL33, MRPL37, MRPL40, MRPL6, MRPL8, MRPS9, MRS2, MRS4, MRT4, MRV5, MSI3, MSK1, MSM1, MSS116, MSS51, MST1, MSU1, MSW1, MTG1, MTG2, MTM1, MTO1, MTR10,
MTR2, MTS1, MUB1, MUP1, MVD, NAB3, NAG3, NAG6, NAM7, NAN1, NAP1, NAT2, NAT5, NCB2, NCE102, NCE4, NCP1, NCS2, NDE1, NDT80, NEP1, NGG1, NHP2, NIP7, NMA111,
NMD3, NMD5, NOC2, NOC4, NOG1, NOG2, NOP1, NOP10, NOP13, NOP14, NOP15, NOP4, NOP5, NOP6, NOP8, NOT3, NOT5, NPL3, NPL6, NSA1, NSA2, NUP159, NUP188, NUP49, NUP82,
NUP85, OCA6, OFD1, OGG1, OLE2, OPI3, OPT2, ORC4, ORF298, OYE23, PAM16, PAM17, PAN6, PAP1, PBP2, PBS2, PDR16, PDR17, PDR6, PDX3, PEL1, PES1, PET127, PET9, PEX13,
PEX19, PEX3, PFK1, PFK2, PGA10, PGA14, PGA26, PGA28, PGA32, PGA5, PGA55, PGA7, PGI1, PGK1, PHO100, PHO112, PHO113, PHO13, PIF1, PLB1, PLB4.5, PLB5, PMA1, PMT5, POB3,
POL2, POL5, POM152, POP2, POP3, POP4, PPH3, PPT1, PPT2, PRE2, PRE6, PRE9, PRM9, PRN1, PRN3, PRO1, PRP3, PRP42, PRP5, PRP8, PRR2, PRS, PRS1, PRS5, PRT1,
PSF2, PSF3, PSO2, PST1, PTC1, PTC2, PTH2, PTP3, PTR2, PTR22, PUP3, PUS4, PUS7, PUT1, PUT2, PUT3, PWP1, PWP2, PZF1, QDR1, QDR2, RAC1, RAD16, RAD23, RAD3,
RAD32, RAD53, RAD54, RAD57, RAM2, RAP1, RBE1, RBF1, RBT5, RCA1, RCL1, RCY1, REI1, REX2, REX3, RFA2, RFC1, RFC4, RFG1, RHD2, RHR2, RIA1, RIB3, RIM1, RIM2,
RIO2, RIT1, RIX7, RKI1, RLI1, RLP24, RME1, RMP1, RMS1, RMT2, RNA1, RNH35, RNR1, RNR3, ROA1, ROB1, RPA12, RPA135, RPA190, RPA34, RPB11, RPB4, RPB7, RPB8, RPC10,
RPC11, RPC19, RPC31, RPC40, RPD3, RPF1, RPF2, RPG1A, RPL10, RPL10A, RPL11, RPL12, RPL13, RPL14, RPL15A, RPL16A, RPL17B, RPL18, RPL19A, RPL2, RPL21A, RPL23A, RPL25, RPL27A, RPL28,
RPL29, RPL3, RPL30, RPL32, RPL35, RPL37B, RPL38, RPL39, RPL42, RPL43A, RPL4B, RPL5, RPL6, RPL7, RPL82, RPL8B, RPL9B, RPN1, RPN10, RPN2, RPN7, RPO21, RPO26, RPO41, RPP0,
RPP1, RPP1A, RPP1B, RPP2A, RPP2B, RPS1, RPS10, RPS12, RPS13, RPS14B, RPS15, RPS16A, RPS17B, RPS18, RPS19A, RPS20, RPS21, RPS21B, RPS22A, RPS23A, RPS24, RPS25B, RPS26A, RPS27, RPS28B,
RPS3, RPS30, RPS42, RPS4A, RPS5, RPS7A, RPS8A, RPS9B, RPT1, RPT2, RPT4, RRN11, RRN3, RRP15, RRP42, RRP6, RRP8, RRP9, RRS1, RSM22, RTF1, RTG3, RVB2, RVS162, RXT3,
SAH1, SAM2, SAM35, SAM37, SAM4, SAM50, SAP3, SAP7, SAS10, SAS2, SBA1, SBP1, SCH9, SCO1, SCW11, SDA1, SDC1, SDH4, SEC6, SEC62, SEC65, SEF1, SEH1, SEN2, SER2,
SES1, SET1, SET2, SET3, SET6, SFH5, SFP1, SGD1, SGT2, SHM1, SIK1, SIM1, SIT1, SKI2, SKI3, SKI8, SLC1, SLD1, SLR1, SMC1, SMC5, SMD2, SMD3, SMM1, SMP3,
SMX4, SNG3, SNL1, SNP3, SNQ2, SOF1, SOL1, SOL3, SPB1, SPB4, SPE1, SPE3, SPL1, SPO7, SPT10, SPT5, SPT6, SRP40, SRP54, SSA2, SSB1, SSC1, SSF1, SSH1, SSP96,
SST2, SSU72, SSZ1, STE4, STE50, STI1, STR2, SUA71, SUI1, SUI2, SUI3, SUN41, SUP35, SUV3, SVF1, SWD1, SWD2, SWD3, SYG1, TAF14, TAR1, TAZ1, TBF1, TBP1, TCP1,
TEF1, TEF2, TEF4, TEN1, TFA1, TFB3, TFC4, TGL99, THG1, THI20, THI4, THR1, THS1, TIF, TIF11, TIF3, TIF34, TIF35, TIF4631, TIF5, TIM17, TIM21, TIM22, TIM44, TIM50,
TIM54, TIM8, TIM9, TIP1, TLO16, TLO7, TMA19, TOM1, TOM20, TOM22, TOM40, TOM6, TOM7, TOM70, TOP1, TPO4, TPO5, TPS3, TPT1, TRK1, TRM1, TRM12, TRM2, TRM9, TRP1,
TRP2, TRP3, TRX2, TRY2, TRY3, TRY6, TSA1B, TSR1, TSR2, TUF1, TUP1, UBA1, UBA4, UBI4, UBP1, UBP6, ULP1, UPC2, URA1, URA2, URA3, URA4, URA5, URA7, URE2,
URK1, USO6, UTP13, UTP15, UTP18, UTP20, UTP21, UTP22, UTP4, UTP5, UTP8, UTP9, VAN1, VAS1, VID27, VMA11, VPS22, VPS4, VRG4, WAR1, WHI3, WRS1, WSC4, XOG1, YAE1,
YAH1, YBN5, YCG1, YDJ1, YHM1, YHM2, YMC1, YML6, YMX6, YNK1, YPT7, YRB1, YST1, YTM1, YVH1, YWP1, ZCF11, ZCF17, ZCF29, ZCF3, ZPR1, ZUO1, C1_13530W_A, C5_01120W_A

Microarray analysis - wt vs TF mutant (indirect evidence; PMID 22923048). Strain SC5314. Condition: Control. Genes positively regulated (56):
ARO9, ATO2, ATO9, BUL1, C1_00810W_A, C1_04470C_A, C1_08830C_A, C1_10710C_A, C1_14450C_A, C2_03020C_A, C2_03170W_A, C2_05860C_A, C2_07280W_A, C2_08510W_A, MSL5, C3_03460C_A, C3_06670C_A, C4_05440C_A, C5_01070C_A, C5_05200C_A, C5_05210W_A, C5_05360C_A, C6_02420W_A, C6_02650C_A, C7_00760C_A,
COQ4, CR_00290W_A, CR_02300C_A, CR_04120C_A, UBC7, CR_09750C_A, DDR48, ERG1, ERG2, ERG24, ERG27, ERG7, FMA1, FRP1, FTH1, GTR1, GYP1, HGT18, HXT5, IDP2, LPT1, MDR1, MET13, NCP1, PGA45,
PGA7, PHO100, SET3, SLD1, TEF4, YMX6

Microarray analysis - WT vs TF Deletion (indirect evidence; PMID 24659578). Strain SC5314. Condition: YPD (1% yeast extract, 2% peptone, and 1% dextrose) at 30ºC inoculated with 10 μg/ml FLC (Fluconazole). Genes negatively regulated (259):
AAP1, ADR1, AGT1, AGE2, AHP2, ASR1, ATF1, ATG9, BCR1, BEM2, BIO32, BMT6, BUD23, BUD7, C1_00190C_A, C1_00760W_A, HOT1, C1_01610C_A, C1_02320C_A, C1_02430C_A, C1_02470W_A, C1_02730W_A, C1_03150C_A, C1_03170C_A, C1_03330C_A,
C1_03460C_A, C1_04460C_A, C1_04470C_A, C1_04530C_A, C1_05100W_A, C1_05330C_A, C1_05380C_A, C1_06500W_A, C1_07360W_A, C1_07390W_A, C1_09310C_A, C1_09750W_A, C1_09780C_A, C1_09840C_A, C1_09980C_A, C1_10090C_A, C1_10140C_A, C1_10190W_A, C1_11140W_A, C1_11270W_A, C1_11370C_A, C1_11600W_A, C1_11620W_A, C1_11690W_A, C1_12430W_A,
C1_13240W_A, C1_13270W_A, C1_14030W_A, C1_14050C_A, C1_14060W_A, C2_00750W_A, C2_00940W_A, C2_01250W_A, C2_01310W_A, C2_01750C_A, C2_01870C_A, C2_02040W_A, C2_02410W_A, C2_02630W_A, MUD2, C2_02840C_A, C2_02920W_A, BNA31, C2_02960C_A, C2_03150C_A, C2_03290W_A, C2_04340C_A, C2_05170W_A, C2_05510C_A, C2_05580W_A,
C2_05590C_A, C2_06510W_A, C2_07760W_A, C2_08330W_A, C2_08450W_A, C2_08660C_A, C2_08960C_A, C2_09050C_A, C2_09250W_A, C2_09280C_A, C2_09570C_A, C2_10470C_A, C3_00360W_A, C3_00380C_A, C3_01020W_A, C3_01230C_A, C3_01340W_A, C3_01790C_A, C3_02060W_A, C3_02570W_A, C3_03380W_A, C3_03410C_A, C3_03460C_A, C3_04310C_A, C3_04330C_A,
C3_05900W_A, C3_06040W_A, C3_07760C_A, C4_00380W_A, C4_00410W_A, C4_00860C_A, C4_01090C_A, ATG11, C4_02210W_A, C4_02620C_A, C4_04140W_A, OMA1, C4_04660C_A, C4_05350W_A, C4_05400C_A, SEG1, C4_05730W_A, C4_06370C_A, C4_06860C_A, MNN46, C4_07000W_A, C5_00170W_A, C5_01200W_A, C5_01410C_A, C5_01880C_A,
C5_02210W_A, C5_03170C_A, C5_03470C_A, C5_03950W_A, C5_04860C_A, C5_04940W_A, C5_04950C_A, C5_05070W_A, C6_00800C_A, C6_01300W_A, C6_01620W_A, GBU1, C6_02020C_A, C6_02090C_A, C6_02330W_A, C6_02480W_A, C6_02490C_A, C6_02640C_A, C6_02690C_A, C6_02950C_A, C6_03780C_A, C6_04060W_A, C6_04530C_A, C7_00460W_A, C7_00850W_A,
C7_01040C_A, C7_01390W_A, C7_01430C_A, C7_01500W_A, C7_01720W_A, C7_01910C_A, C7_01960W_A, C7_01990C_A, C7_02310C_A, C7_02350C_A, C7_02370W_A, C7_02460C_A, C7_02530C_A, C7_02780W_A, C7_03730C_A, C7_04280C_A, CHT4, CLG1, CRL1, CR_01130W_A, CR_01280C_A, CR_02300C_A, CR_02940C_A, CR_03510W_A, CR_03560W_A,
CR_03780C_A, TAF12L, CR_04150W_A, CR_04770C_A, CR_05140W_A, CR_05450C_A, CR_05640C_A, CR_05700C_A, CR_06550C_A, YBH3, CR_07850W_A, CR_08330W_A, CR_08440W_A, CR_08470W_A, CR_09040W_A, CR_09100C_A, CR_09110C_A, CR_09440C_A, CR_10810C_A, CUE5, CUP2, DAG7, ELA1, FAV2, FGR47,
FLC1, FRP2, GLN3, GPI13, HAC1, HEX3, HGT5, HSE1, IHD2, IPK2, IRS4, KCH1, MAL2, MCA1, MED16, MIT1, MLT1, MNN12, MNT4, MPT5, MRV8, OPY2, OSH3, PBS2, PGA1,
PGA27, PGA33, PGA49, PGA6, PHM5, PIN3, PKH3, PNC1, PNG2, POL93, PTP1, RAX2, RER2, RFX2, SAM35, SEC8, SFI1, SFL1, SGE1, SOG2, SPA2, SPO7, SRD1, STE50, TAC1,
TIP41, UGA3, WSC1, WSC2, YVC1, ZCF22, ZCF24, ZCF39, ZNC1

Microarray analysis - wt vs TF mutant (indirect evidence; PMID 24659578). Strain SC5314. Condition: Fluconazole. Genes positively regulated (53):
ADO1, ATP7, BEM1, C1_10710C_A, C2_00400C_A, C2_08380C_A, SMF11, C4_03200C_A, C4_04360W_A, CFL2, CFL4, CR_01220W_A, CR_07220C_A, CSA1, CTA4, CTF18, DDR48, ERG11, ERG24, ERG27, ERG6, FET31, FET34, FRE10, FRP1,
FTR1, GAL10, GAP2, HAK1, HEM14, HGT10, HGT13, HGT17, HGT2, HGT7, HIP1, HMS1, HXT5, INO1, IRO1, JEN2, MAS1, OPT2, OPT4, PES1, PUT1, RAS2, RBT5, RCA1, SET3,
SOD6, TIM22, TNA1

Microarray analysis - WT vs TF Deletion (indirect evidence; PMID 24659578). Strain SC5314. Condition: YPD (1% yeast extract, 2% peptone, and 1% dextrose) at 30ºC inoculated with 10 μg/ml FLC (Fluconazole). Genes positively regulated (70):
AGC1, ALA1, ALI1, C1_01250W_A, C1_01530C_A, C1_02650W_A, C1_02960C_A, C1_03510C_A, C1_03750W_A, C1_04580C_A, C1_05890W_A, QCR10, C1_07100C_A, C1_08240C_A, C1_08490W_A, C1_09020W_A, C1_09240C_A, C1_13190W_A, CGA1, C2_07190C_A, C2_07220W_A, C2_07630C_A, C2_08390W_A, C2_09710C_A, C3_01540W_A,
C3_01610W_A, C3_01680C_A, C3_01950C_A, C3_03510C_A, C3_04810C_A, C3_04920C_A, C3_05290C_A, C3_06140W_A, C3_06860C_A, C4_00580W_A, C4_03320W_A, C4_05310W_A, C5_01190W_A, C5_01290C_A, C5_05200C_A, C6_02560W_A, C6_03320W_A, C7_00300W_A, COI1, CRG1, CR_00750C_A, CR_02620C_A, CR_03870W_A, CR_04120C_A, CR_09930W_A,
DSE1, ERG28, GIS2, GOR1, GRE3, GUA1, ISN1, NAT4, OFD1, PGA38, PHO15, POS5, RHD3, RPL40B, RVS162, SAM51, TGL99, TMA19, YTH1, ZSF1
